UFC1 (Homo sapiens): relations recorded in Comparative Toxicogenomics Database
Pathway Commons computed the links between genes from records about chemicals. Many just mean that two genes share a chemical or a treatment in the cited papers.

UFC1 has its state changed by AQP7 [PMID 11972053, 32406909]; AQP9 [PMID 11972053, 19341753, 32406909]; AS3MT [PMID 28537708, 32406909]; CTSL [PMID 23968587, 32406909]; GSTO1 [PMID 16930657, 32406909]; OGA; PNP [PMID 12928150, 19248796, 32406909]; SLCO1B1 [PMID 16479312, 32406909].
UFC1 is affected by 4,4'-sulfonyldiphenol [PMID 34186270]; Lactic Acid [PMID 30851411]; aflatoxin B1 [PMID 27153756]; arsenite(3-) [PMID 32406909]; benzo[a]pyrene [PMID 27901495]; bisphenol A [PMID 29275510]; cisplatin [PMID 27594783]; crocidolite asbestos [PMID 29523930]; dicrotophos [PMID 28302478]; doxorubicin [PMID 29803840]; enzyme inhibitor [PMID 23301498]; ivermectin [PMID 32959892]; paracetamol [PMID 29067470]; phenobarbital [PMID 19159669]; potassium chromate [PMID 22714537]; sunitinib [PMID 31533062]; valproic acid [PMID 17292431, 19101580, 23179753, 25192806, 25979313, 27188386 and 2 more]; vorinostat [PMID 17593366].
UFC1 is in a complex with G3BP1.